N-Cyclohexylisocyanide: biotransformation pathway (enviPath, EAWAG-BBD)

N-Cyclohexylisocyanide is an isonitrile. Generally a toxic class of compounds ([http://www.ncbi.nlm.nih.gov/pubmed/11306561|Goda, 2001]), isonitriles are unusual in that they contain a formally mono-coordinated carbon atom (similar to the carbon atom in carbon monoxide). Because the isocyano group can react with both electrophiles and nucleophiles attached to the same carbon atom, isonitriles have proven to be versatile reagents in organic synthesis ([http://www.ncbi.nlm.nih.gov/pubmed/12023110|Domling, 2002]). Isonitriles are produced naturally by a variety of organisms, including bacteria, fungi, and marine sponges. They often have antibiotic properties; xanthocillin, a compound produced by Penicillium notatum which has a wide spectrum of antibiotic activity, is an isonitrile (Hagedorn and T�njes, Pharmazie, 1957). The metabolism of isonitriles is not well understood. Currently, only one enzyme involved in isonitrile metabolism, isonitrile hydratase, has been identified ([http://www.ncbi.nlm.nih.gov/pubmed/11306561|Goda et al., 2001]; [http://www.ncbi.nlm.nih.gov/pubmed/12244065|Goda et al., 2002]). The second step shown in this pathway, in which N-cyclohexylformamide is converted to cyclohexylamine, is postulated, based on similar amide hydrolases.